TRIM77
Type: protein
Organism: Homo sapiens
Identifier: I1YAP6
Protein name: Tripartite motif-containing protein 77

Curated causal relations that act on it:
1. Ub:E2 (complex: E2 conjugating enzyme, Ubiquitin) up-regulates the activity of TRIM77 by ubiquitination.
  Evidence (PMID 34199813; Homo sapiens): The ubiquitination process is mediated sequentially by three classes of enzymes consisting of a Ub-activating enzyme E1, a Ub-conjugating enzyme E2, and a Ub ligase E3. Ub is first activated by E1 in an adenosine 5′-triphosphate (ATP)-dependent manner t